Atrazine
Rhamdia quelen, Comparative Toxicogenomics Database, MeSH D001280

Atrazine results in decreased expression of mRNA:
- IRAK4, MPX, MX, TNF (PMID 28267632)
